Organism: Homo sapiens

Regulation collected from pathway and interaction resources:
KLF5 (Krueppel-like factor 5) induces transcription of [this gene product] [ExTRI, NTNU.Curated; PMID 24440658]
Transcription factors without a cited paper, each induces transcription of [this gene product]: SP3 [TFactS]
Transcription factors without a cited paper, each regulates transcription of [this gene product]: STAT3 [IntAct, RegNetwork, TRED, DoRothEA confidence A]
Binding partners, no direction known: REG3A [HPRD, SPIKE; PMID 10662590, 16189514]

Intercellular roles and location: ecm, extracellular, ligand, secreted

Target: REG1A
Identifier: P05451
Protein name: Lithostathine-1-alpha